Relations of Homo sapiens LINC01951 in Comparative Toxicogenomics Database, through Pathway Commons

LINC01951 is affected by 17beta-estradiol [PMID 31614463]; bisphenol A [PMID 31601247]; fulvestrant [PMID 31601247].